PANX2
Organism: Homo sapiens

Complexes listed under this subunit:
- PANX2 x7 [PDB; PDB:7xlb, PDB:8gyq]